Olfr835 (MGI:MGI:3030669)
Organism: Mus musculus
Type: Gene Ontology causal activity model

Annotated activities:
- Or7g20 acts causally upstream of or within G protein-coupled receptor signaling pathway [sequence alignment: PMID 14611657]
- Or7g20 acts causally upstream of or within sensory perception of smell [sequence alignment: PMID 14611657]
- Or7g20 has olfactory receptor activity [sequence alignment: PMID 14611657]
Other statements:
- Or7g20 (located in membrane) [sequence alignment: PMID 14611657]